Organism: Mus musculus
Source: PhosphoSitePlus kinase-substrate dataset
Notation: residue and position, then seven residues on each side, with modifiable residues in lower case

Substrates (1):
- Trp53 (transformation related protein 53): T21 ELPLsQEtFsGLWKL in P53_TAD (in vitro, human kinase)

Kinase: Vrk1 (vaccinia related kinase 1)
